EIF2B2: pathway-derived functional interactions
Reactome functional interaction network. Organism: Homo sapiens.

EIF2B2 acts on [catalysis, same complex, shared input] EIF2S1, EIF2S2, EIF2S3.
EIF2B2 acts on and is acted on by [catalysis, same complex, shared input] EIF2B1, EIF2B3, EIF2B4, EIF2B5.